Ortholog: tachykinin 3
KEGG ortholog K05240
Symbol: TAC3

[Pathways]
- Neuroactive ligand-receptor interaction (map04080)
- Neuroactive ligand signaling (map04082)
- map04900 (map04900)

[Diseases]
- Hypogonadotropic hypogonadism (H00255)

[Functional classification]
- KEGG Orthology (KO) > Brite Hierarchies > Protein families: signaling and cellular processes > Cytokines and neuropeptides
- Cytokines and neuropeptides > Neuropeptides > GPCR binding

[Genes in model organisms]
- Homo sapiens (human): TAC3
- Mus musculus (house mouse): Tac2
- Rattus norvegicus (rat): Tac3
- Danio rerio (zebrafish): tac3a, tac3b

[Cross-references]
- GO: 0031836 0031837

[References]
- Page NM et al. A regulatory role for neurokinin B in placental physiology and pre-eclampsia. Regul Pept 98:97-104 (2001) PMID:11231038
